Reaction: H2O + IMP + Nicotinamide guanine dinucleotide <-> H+ + XMP + Reduced nicotinamide guanine dinucleotide (SABIO-RK)

Homo sapiens: IMP dehydrogenase (EC 1.1.1.205), IMPDH2 (P12268). Source: Characterization of human type I and type II IMP dehydrogenases (PMID 7903306).
  - IMP + Nicotinamide guanine dinucleotide + H2O => Reduced nicotinamide guanine dinucleotide + XMP + H+; rate law Ordered Bi Bi; recombinant; pH 8, 37 °C; kcat 0.6 s^-1, concentration(unknown compound) 5e-09 to 5e-08 M, Km(Nicotinamide guanine dinucleotide) 0.005 M
Homo sapiens: IMP dehydrogenase (EC 1.1.1.205), IMPDH1 (P20839). Source: Characterization of human type I and type II IMP dehydrogenases (PMID 7903306).
  - H2O + IMP + Nicotinamide guanine dinucleotide => H+ + XMP + Reduced nicotinamide guanine dinucleotide; rate law Ordered Bi Bi; recombinant; pH 8, 37 °C; concentration(unknown compound) 5e-09 to 5e-08 M, kcat 0.8 s^-1, Km(Nicotinamide guanine dinucleotide) 0.0023 M